MNXR160259: Phosphatidate phosphatase (16:1(9Z)/24:0)

Reaction: 1,2-Diacyl-sn-glycerol (16:1(9Z)/24:0) (MNXM1091531) + phosphate (MNXM9) = 1-9-hexadecenoyl-2-tetracosanoyl-sn-glycerol-3-phosphate (MNXM1093543) + H2O (WATER)
Not balanced or not checked.
Compounds:
- 1,2-Diacyl-sn-glycerol (16:1(9Z)/24:0) (MNXM1091531; biggM:12dgr1619Z240)
- phosphate (MNXM9; chebi:43474), HO4P, charge -2, SMILES [H]OP(=O)([O-])[O-]
- 1-9-hexadecenoyl-2-tetracosanoyl-sn-glycerol-3-phosphate (MNXM1093543; biggM:pa1619Z240)
- H2O (WATER; mnx:WATER), H2O, charge 0, SMILES [H]O[H]

The same reaction in each source database:
- BiGG PAPA_HDE_TTC_c (Phosphatidate phosphatase (16:1(9Z)/24:0)): Phosphate + 1,2-Diacyl-sn-glycerol (16:1(9Z)/24:0) = H2O H2O + 1-9-hexadecenoyl-2-tetracosanoyl-sn-glycerol-3-phosphate
